Reaction: cathinone (MNXM3559) + a reduced two electron carrier (MNXM36) = cathine (MNXM5856) + Acceptor (MNXM8975)
Not balanced or not checked.
Compounds:
- cathinone (MNXM3559; chebi:4110), C9H11NO, charge 0, SMILES C[C@H](N)C(=O)C1=CC=CC=C1
- a reduced two electron carrier (MNXM36; metacycM:Donor-H2), H4*, charge 0, SMILES [H][*]([H])([H])[H]
- cathine (MNXM5856; chebi:4109), C9H13NO, charge 0, SMILES C[C@H](N)[C@@H](O)C1=CC=CC=C1
- Acceptor (MNXM8975; keggC:C00028)

The same reaction in each source database:
- ModelSEED: Cathinone + Donor-H2 = Cathine + Acceptor

Names: RXN-9340.c

Source identifiers: ModelSEED rxn25506
MetaNetX MNXR191755
